# phytepsin
KEGG ortholog K08245
EC: 3.4.23.40

Functional classification
- KEGG Orthology (KO) > Brite Hierarchies > Protein families: metabolism > Peptidases and inhibitors
- Enzymes > 3. Hydrolases > 3.4  Acting on peptide bonds (peptidases) > 3.4.23  Aspartic endopeptidases > 3.4.23.40  phytepsin
- Peptidases and inhibitors > Aspartic peptidases > Family A1: pepsin family

Genes in model organisms
- Arabidopsis thaliana (thale cress): APA1, AT1G62290, AT4G04460
- Oryza sativa japonica (Japanese rice): 4325154, 4326588, 4327861, RAP, 4339639

References
- Asakura T et al. Rice aspartic proteinase, oryzasin, expressed during seed ripening and germination, has a gene organization distinct from those of animal and microbial aspartic proteinases. Eur J Biochem 232:77-83 (1995) PMID:7556174
